Organism: Homo sapiens

Complexes listed under this subunit:
1. [this subunit] x6 [PDB; PDB:8blj, PDB:8bn5, PDB:8bn2]

Subunit: GRID1